Compound: 4-O-Di[(2R)-1-glycerophospho]-N-acetyl-beta-D-mannosaminyl-(1->4)-N-acetyl-alpha-D-glucosaminyl-diphospho-ditrans,octacis-undecaprenol
KEGG compound C21502

## Properties
Formula: C77H132N2O27P4
Exact mass: 1640.7968
Mol weight: 1641.76

## Reactions
CDP-glycerol + 4-O-[(2R)-1-Glycerophospho]-N-acetyl-beta-D-mannosaminyl-(1->4)-N-acetyl-alpha-D-glucosaminyl-diphospho-ditrans,octacis-undecaprenol <=> CMP + 4-O-Di[(2R)-1-glycerophospho]-N-acetyl-beta-D-mannosaminyl-(1->4)-N-acetyl-alpha-D-glucosaminyl-diphospho-ditrans,octacis-undecaprenol (R11612, EC 2.7.8.45)
4-O-Di[(2R)-1-glycerophospho]-N-acetyl-beta-D-mannosaminyl-(1->4)-N-acetyl-alpha-D-glucosaminyl-diphospho-ditrans,octacis-undecaprenol + n CDP-ribitol <=> 4-O-(D-Ribitylphospho)n-di[(2R)-1-glycerophospho]-N-acetyl-beta-D-mannosaminyl-(1->4)-N-acetyl-alpha-D-glucosaminyl-diphospho-ditrans,octacis-undecaprenol + n CMP (R11621, EC 2.7.8.14)

## Pathways
Teichoic acid biosynthesis (map00552)

## Comment
Same as: G13172

## Cross-references
PubChem: 333497485
